Organism: Homo sapiens
Source: UniProt family, family

Members (12):
1. ANKIB1, ARIH1, ARIH2, PRKN, RBCK1, RNF14, RNF144A, RNF144B, RNF19A, RNF19B, RNF217, RNF31

Category: RBR